B3gntl1: innate immunity interactions
Curated in InnateDB. Organism: Mus musculus.

Stat4 interacts with B3gntl1 (transcriptional regulation; B3gntl1 dna). chromatin immunoprecipitation array, CD4-positive helper T cell, PMID 19710469